Gene list: HU_AUXIN-BR_35S-MIF1-SEEDLING_DIFF
Species: Arabidopsis thaliana
Database: PlantGSEA
Description: Significant expression alteration -Auxin- and BR-related genes  in the 35S::MIF1 seedlings (Table 2 PubmedID:16412086)
Collection: Literature

Genes (37):
ARF11, AT1G29430, AT1G29450, AT1G29460, AT1G29500, AT1G62500, AT2G18010, AT2G21200, AT2G21220, AT3G53250, AT4G13790, AT4G31320, AT4G34760, AT4G34770, AT4G38860, ATAUX2-11, AXR3, DFL1, GH3.17, IAA1, IAA19, IAA2, IAA20, IAA5, IAA6,
IAA7, PIN3, PIN4, PIN7, SAUR15, SAUR23, SAUR27, SAUR28, SAUR63, SAUR68, SAUR9, SHY2
